Molecular Characterization and Clinical Relevance of Metabolic Expression Subtypes in Human Cancers
Molecular Characterization and Clinical Relevance of Metabolic Expression Subtypes in Human Cancers. Xinxin Peng, et al. Cell Rep. 2018 Apr 3;23(1):255-269.e4. PMC5916795, F5

(A) Overview of computational algorithms used to identify master transcription factors.(B) Network view of “master” transcription factors associated with metabolic expression subtype. The line thickness indicates the number of cancer types where the connection was identified. Only the connections identified in ≥3 cancer types are shown.(C) Network view of “master” miRNA regulators.(D) MiRNA hsa-miR-320a identified as a master regulator for expression subtypes of the nucleotide metabolism pathway in stomach adenocarcinoma (STAD). SCNAs of hsa-miR-320a lead to a lower expression in the samples of downregulated subtype. Its target genes are significantly enriched in genes highly expressed in the downregulated subtype. The middle line in the box is the median, and the bottom and top of the box are the first and third quartiles, and the whiskers extend to 1.5× interquartile range of the lower quartile and the upper quartile, respectively.

Possible Homo sapiens genes, matched automatically to the figure's text: TF, PNPLA6, MAT1A
